Xenobiotics Biodegradation and Metabolism:Fluorobenzoate degradation in an organism that the file does not name
Subsystem of OptFlux repository model iCY1106, a genome-scale metabolic model of an organism that the file does not name. It holds 1 reaction and 1 gene.

1. carboxymethylenebutenolidase (MAL0898), EC 3.1.1.45
   H2O + 2,3,5-Trichlorodienelactone <=> H+ + 2,3,5-Trichloromaleylacetate  (cytoplasm)
   Genes: MA-270-163